# CUL7
Type: protein
Organism: Homo sapiens
Identifier: Q14999
Protein name: Cullin-7

Curated causal relations that act on it:
1. NAE (complex: NAE1, UBA3) up-regulates the activity of CUL7 by neddylation.
  Evidence (PMID 25504797; Homo sapiens): The family of cullin proteins is the most established target for NEDD8. In humans, it is composed of seven cullins (Cul1, 2, 3, 4A, 4B, 5 and 7), whereas PARC (CUL9) and APC2 (component of the anaphase promoting complex APC) contain a cullin-homology domain. All cullins are modified with NEDD8The role of cullin NEDDylation is to enhance the activity of the CRLs and subsequent ubiquitination and degradation of the regulated substrates.